Text mining of the figure suggests these Homo sapiens genes: IGFALS, ADIPOQ, CISH, IGF1, IGF1R

Caption: Growth hormone (GH)/insulin-like growth factor 1 (IGF-1) axis via JAK2-STAT5 signaling pathway leads to IGF-1 transcription/translation and modulates cell survival, cell cycle, and cell growth, also through the adiponectin action. Fas: cell surface death receptor; GSK3: glycogen synthase kinase 3.
Paper: A Functional Interplay between IGF-1 and Adiponectin. Stefania Orrù, et al. Int J Mol Sci. 2017 Oct;18(10):2145. PMC5666827, Figure 1
Pathway figure: Growth hormone (GH)/insulin-like growth factor 1 (IGF-1) axis via JAK2-STAT5 signaling pathway leads to IGF-1 transcription/translation and modulates cell survival, cell cycle, and cell growth, also through the adiponectin action
